Pathway figure: For Therapeutic Targeting of AKAP Signaling Complexes in Nervous System Disorders
Paper: Potential for Therapeutic Targeting of AKAP Signaling Complexes in Nervous System Disorders. Angela R. Wild, et al. Pharmacol Ther. ;185:99-121. PMC5899024, F6
Automatic matches of the figure's words to Homo sapiens gene names (unchecked): MSN, LRRK2, CNTF, BDNF

Caption: A. LRRK2 regulation of striatal MSN spine morphology. Left: (1) LRRK2 anchors PKA to microtubules within dendritic shafts; (2) cofilin regulates spine actin dynamics and morphology. Right: (3) PKA is redistributed to spines in LRRK2 −/− or R1441C animals. Responses to D1R activation are enhanced; (4) Synaptic GluA1 phosphorylation is increased; (5) Actin dynamics are disrupted due to PKA-dependent increases in phosphorylation of cofilin, through as yet unidentified intermediate steps, increasing the number of thin spines. B. Model for mAKAPα coordination of RGC survival following injury. (1) mAKAPα binds to PDE4D3, anchoring ERK5-MAPK pathway signaling molecules that are responsive to neurotrophic signaling; (2) mAKAPα anchors PKA that is responsive to electrical activity; (3) integration of these pathways promotes RGC survival following neuronal injury. Adapted from ().
